CITED4: pathway-derived functional interactions
Reactome functional interaction network. Organism: Homo sapiens.

- CITED4 is functionally linked, without direction, to [same complex, shared input] CREBBP, EP300, TFAP2A, TFAP2B, TFAP2C.